a globoside Gb4Cer + UDP-N-acetyl-alpha-D-galactosamine = a globoside IV3GalNAc-Gb4Cer + UDP + H(+)
Rhea reaction RHEA:56568

Left side:
- a globoside Gb4Cer [N-acetyl-β-D-galactosaminyl-(1→3)-α-D-galactosyl-(1→4)-β-D-galactosyl-(1→4)-β-D-glucosyl-(1↔1')-ceramide]: CHEBI:88167; formula C30H50N2O23R2, charge 0; SMILES *C(=O)N[C@@H](CO[C@@H]1O[C@H](CO)[C@@H](O[C@@H]2O[C@H](CO)[C@H](O[C@H]3O[C@H](CO)[C@H](O)[C@H](O[C@@H]4O[C@H](CO)[C@H](O)[C@H](O)[C@H]4NC(C)=O)[C@H]3O)[C@H](O)[C@H]2O)[C@H](O)[C@H]1O)[C@@H](*)O
- UDP-N-acetyl-alpha-D-galactosamine [UDP-N-acetyl-α-D-galactosamine(2−)]: CHEBI:67138; formula C17H25N3O17P2, charge -2; SMILES CC(=O)N[C@H]1[C@@H](OP(=O)([O-])OP(=O)([O-])OC[C@H]2O[C@@H](n3ccc(=O)[nH]c3=O)[C@H](O)[C@@H]2O)O[C@H](CO)[C@H](O)[C@@H]1O
Right side:
- a globoside IV3GalNAc-Gb4Cer [α-D-GalNAc-(1→3)-β-D-GalNAc-(1→3)-α-D-Gal-(1→4)-β-D-Gal-(1→4)-β-D-Glc-(1↔1')-Cer]: CHEBI:90400; formula C38H63N3O28R2, charge 0; SMILES *C(=O)N[C@@H](CO[C@@H]1O[C@H](CO)[C@@H](O[C@@H]2O[C@H](CO)[C@H](O[C@H]3O[C@H](CO)[C@H](O)[C@H](O[C@@H]4O[C@H](CO)[C@H](O)[C@H](O[C@H]5O[C@H](CO)[C@H](O)[C@H](O)[C@H]5NC(C)=O)[C@H]4NC(C)=O)[C@H]3O)[C@H](O)[C@H]2O)[C@H](O)[C@H]1O)[C@@H](*)O
- UDP [UDP(3−)]: CHEBI:58223; formula C9H11N2O12P2, charge -3; SMILES O=c1ccn([C@@H]2O[C@H](COP(=O)([O-])OP(=O)([O-])[O-])[C@@H](O)[C@H]2O)c(=O)[nH]1
- H(+) [hydron]: CHEBI:15378; formula H, charge 1; SMILES [H+]
Reaction SMILES (left to right): *C(=O)N[C@@H](CO[C@@H]1O[C@H](CO)[C@@H](O[C@@H]2O[C@H](CO)[C@H](O[C@H]3O[C@H](CO)[C@H](O)[C@H](O[C@@H]4O[C@H](CO)[C@H](O)[C@H](O)[C@H]4NC(C)=O)[C@H]3O)[C@H](O)[C@H]2O)[C@H](O)[C@H]1O)[C@@H](*)O.CC(=O)N[C@H]1[C@@H](OP(=O)([O-])OP(=O)([O-])OC[C@H]2O[C@@H](N3C=CC(=O)NC3=O)[C@H](O)[C@@H]2O)O[C@H](CO)[C@H](O)[C@@H]1O>>*C(=O)N[C@@H](CO[C@@H]1O[C@H](CO)[C@@H](O[C@@H]2O[C@H](CO)[C@H](O[C@H]3O[C@H](CO)[C@H](O)[C@H](O[C@@H]4O[C@H](CO)[C@H](O)[C@H](O[C@H]5O[C@H](CO)[C@H](O)[C@H](O)[C@H]5NC(C)=O)[C@H]4NC(C)=O)[C@H]3O)[C@H](O)[C@H]2O)[C@H](O)[C@H]1O)[C@@H](*)O.O=C1C=CN([C@@H]2O[C@H](COP(=O)([O-])OP(=O)([O-])[O-])[C@@H](O)[C@H]2O)C(=O)N1.[H+]
Status: approved, chemically balanced.
General form of 1 reaction(s):
- a globoside Gb4Cer (d18:1(4E)) + UDP-N-acetyl-alpha-D-galactosamine = a globoside Forssman (d18:1(4E)) + UDP + H(+) (RHEA:22164)

Enzymes curated in Swiss-Prot (2 proteins, 2 organisms):
- Canis lupus familiaris (Dog) (Canis familiaris): GBGT1, Globoside alpha-1,3-N-acetylgalactosaminyltransferase 1 (Q95158; physiological direction left-to-right; experimental; PMID:10506200, PMID:8855242)
- Mus musculus (Mouse): Gbgt1, Globoside alpha-1,3-N-acetylgalactosaminyltransferase 1 (Q8VI38; physiological direction left-to-right; experimental; PMID:14573676)

Literature: PMID:8855242, PMID:12626391, PMID:10506200, PMID:4823436, PMID:29296927
